Pathway figure: CRISPR-Cas12a-mediated knockout of sporulation genes and its metabolic decoupling effect
Paper: Effects of spoIIE and rsfA Knockout on Spore Formation, Cell Growth, 2,3-Butanediol Synthesis and Heterologous Protein Expression in Bacillus licheniformis. Jinlian Li, et al. Microorganisms. 2026 Apr;14(4). PMC13118988, F9

Caption: Schematic diagram of CRISPR-Cas12a-mediated knockout of sporulation genes and its metabolic decoupling effect. The up and down arrows represent increase or decrease, the bidirectional arrow represents that energy and matter can flow to each other through this pathway, energy is represented by a lightning symbol, if matter and energy cannot pass through this pathway, it is indicated by a prohibition symbol, a unidirectional horizontal arrow without a prohibition symbol indicates that matter and energy can be utilized through this pathway. This schematic illustrates the life cycle of spore-forming bacteria such as Bacillus licheniformis (1–8: sporulation stages; 9: germination stage) and the knockout of key sporulation genes using the CRISPR-Cas12a gene-editing system. By measuring parameters such as spore rate (%), cell density, production rates of acetoin and 2,3-butanediol (qp), substrate consumption rate (qs), and fluorescence intensity (FI), it demonstrates the decoupling effect between carbon metabolism (glycolysis, TCA cycle) and the sporulation development process following the knockout of sporulation genes
